nfascb (ZFIN:ZDB-GENE-100519-2)
Organism: Danio rerio
Type: Gene Ontology causal activity model

Annotated activities:
- nfascb acts causally upstream of or within central nervous system myelin formation [mutant phenotype: PMID 31761670]